Pathway figure: Function of KDEL Receptors as UPR Genes in Disease
Paper: The Function of KDEL Receptors as UPR Genes in Disease. Emily S. Wires, et al. Int J Mol Sci. 2021 Jun;22(11):5436. PMC8196686, F1

Caption: (A) When proteins with ER retention sequences move along the secretory pathway they encounter KDEL receptors in the cis-Golgi. KDEL rectors recognize the carboxy terminus ER retention sequence of these proteins and traffic the proteins back to the ER lumen. (B) KDEL receptors in the plasma membrane modulate cell surface binding of ERS-containing proteins. Following ER stress, there is an increase in KDEL receptors found at the cell surface. (C) ERS-containing proteins that escape from the ER interact with KDEL receptors in the Golgi. The KDEL receptor-protein complex moves from the Golgi to the ER through COPI-mediated retrograde transport and the ER protein is release into the ER lumen. (D) ER stress leads to dissociation of BiP and IRE1α complexes, allowing for IRE1α oligomerization. Auto-phosphorylation of oligomerized IRE1α activates its kinase and RNase activities to initiate XBP1 splicing. Spliced XBP1 translocates to the nucleus to induce transcription of UPR genes, like the KDEL receptors.
